ITSN2 (intersectin 2)
Signalling relations curated in SPIKE. Organism: Homo sapiens.

Interacts with: SYNJ2 (Y2H) [PMID 12421765, 17145710]; LSM8 (Y2H) [PMID 17145710]; PTN (IP) [PMID 16169070, 16713569]; FASLG [PMID 19807924]; MAP4K3 (Y2H) [PMID 20936779]; MCRS1 (Y2H) [PMID 17145710, 17353931]; BCCIP (IP) [PMID 16169070]; TBL3 (IP) [PMID 16169070]; MEGF10 (Y2H) [PMID 17145710]; SOS1 (Y2H) [PMID 20936779]; SEMA6A (Y2H) [PMID 12421765, 17145710]